OptFlux repository model iCM925: Novobiocin biosynthesis /// Phenylalanine, tyrosine and tryptophan biosynthesis
Organism: an organism that the file does not name
2 reactions and 3 genes.

reaction | equation | compartment | EC | gene rule | PMID
Prephenate dehydrogenase | nad + pphn → 34hpp + co2 + nadh | cytoplasm | 1.3.1.12 | Cbei_4568 | -
Tyrosine transaminase | akg + tyr-L ⇌ 34hpp + glu-L | cytoplasm | 2.6.1.1, 2.6.1.5, 2.6.1.57 | Cbei_4316 or Cbei_4794 | -

Genes: Cbei_4568, Cbei_4316, Cbei_4794